MIR1286 (Homo sapiens): relations recorded in Comparative Toxicogenomics Database

MIR1286 is affected by paracetamol [PMID 25092309].